Caption: Heme-regulated switching in the transsulfuration pathway from cysteine (left) to H2S (right) synthesis.
Paper: Chemical Biology of H2S Signaling through Persulfidation. Milos R. Filipovic, et al. Chem Rev. 2018 Feb 14;118(3):1253-1337. PMC6029264, F6
Pathway figure: Heme-regulated switching in the transsulfuration pathway from cysteine (left) to H2S (right) synthesis
